PTMA: pathway-derived functional interactions
Reactome functional interaction network. Organism: Homo sapiens.

- PTMA is acted on by [expression control] BCL11A, BCL3, BCLAF1, CTCF, E2F1, EP300, ESR1, JUND, NFKB1, PAX5, POU2F2, TAF1, TAF7, TCF12.